Protein: GARS1 (glycyl-tRNA synthetase 1)
Species: Homo sapiens
Database: PhosphoSitePlus regulatory sites
Protein type: Aminoacyl-tRNA synthetase; EC 6.1.1.14; Ligase; Mitochondrial; Translation; Translation regulation
UniProt: P41250

Modified sites with a known effect (3):
- T544 phosphorylation: KGEFTIEtEGKTFQL | domain tRNA-synt_2b | function: molecular association, regulation; intracellular localization | protein binding: NFkB-p100 (induced) | PMID 30471104
- K553 ubiquitylation: GKTFQLTkDMINVKR | domain tRNA-synt_2b | function: protein degradation | PMID 26676607
- S704 phosphorylation: AEISELPsIVQDLAN | domain HGTP_anticodon | function: molecular association, regulation; intracellular localization | protein binding: NFkB-p100 (induced) | PMID 30471104
